Pathway figure: RSK signaling pathway
Paper: Coffin–Lowry syndrome. Patricia Marques Pereira, et al. Eur J Hum Genet. 2010 Jun;18(6):627-633. PMC2987346, Figure 2
Possible Homo sapiens genes, matched automatically to the figure's text: L1CAM, GRB2, BAD, EIF4B, EEF2, SRF, ATF4

Caption: The RSK signaling pathway.
